SL0101
Homo sapiens, Comparative Toxicogenomics Database, MeSH C497449

Effects on cell and tissue processes:
- SL0101 results in decreased cell population proliferation, in MCF-7 Cells (PMID 21488662)
